Pathway figure: RNA-Seq Profiling Reveals Novel Hepatic Gene Expression Pattern in Aflatoxin B1 Treated Rats
Paper: RNA-Seq Profiling Reveals Novel Hepatic Gene Expression Pattern in Aflatoxin B1 Treated Rats. B. Alex Merrick, et al. PLoS One. 2013;8(4):e61768. PMC3632591, F7
Text mining of the figure suggests these Homo sapiens genes: NRCAM, STAR, GULP1, SPP1, INHBA, SERPINB1, ANXA13, FGF1, CDKN1A, NSL1, DSN1, PTTG1, MELK, ACTA1, NUF2, MAD2L1, GSTP1, RACGAP1, AURKB, MYBL2, MCM3, PLN, RHOC, MCM6, PRC1, CCNA2, H19, NEFM, E2F1, NEFL, MYBL1, VLDLR, CENPT, EHF, PLK1, MMP12, ELAVL2, CDKN1C, BOK, PSAT1, PBK, FAS, CCNE1, SMC4, BRCA2, MDM2
Text mining of the figure suggests these Mus musculus genes: Nrcam, Star, Gulp1, Spp1, Inhba, Anxa13, Fgf1, Cdkn1a, Nsl1, Dsn1, Pttg1, Melk, Acta1, Nuf2, Mad2l1, Gstp1, Racgap1, Aurkb, Mybl2, Mcm3, Pln, Rhoc, Mcm6, Prc1, Ccna2, H19, Nefm, E2f1, Nefl, Mybl1, Vldlr, Cenpt, Ehf, Pbsn, Plk1, Mmp12, Elavl2, Cdkn1c, Bok, Psat1, Pbk, Fas, Ccne1, Smc4, Brca2, Mdm2

Caption: The top panel shows annotated interactions and regulatory relationships using IPA’s (Ingenuity Pathway Analysis) connectivity analysis. The connective pathway maps were generated using DEGs identified by DESeq_RNASeq (top panel) and for DEGs generated from microarray analysis (bottom panel) for only those transcripts with available RefSeq annotation. Hub genes (bolded, enlarged gene symbols) were defined as those transcripts regulating or interacting with ≥5 transcripts (red, upregulated; green, down-regulated).
